N-demethylloperamide
Rattus norvegicus, Comparative Toxicogenomics Database, MeSH C419149

Effects on cell and tissue processes:
- [Axitinib results in decreased xenobiotic metabolic process] which results in increased abundance of N-demethylloperamide, in Plasma (PMID 31299239)
